iEcolC_1368: Tyrosine metabolism
Organism: Escherichia coli ATCC 8739
1 reaction and 1 gene.

reaction | equation | compartment | EC | gene rule | PMID
OHEDH: 2-oxo-hept-3-ene-1,7-dioate hydratase | 2-Oxohept-3-ene-1,7-dioate + H2O -> 2,4-Dihydroxyhept-2-enedioate | cytosol | 4.2.1.- | EcolC_3706 | -